Reaction: 2 alpha-D-glucose = Dextrin + 2 H2O
Not balanced or not checked.

The same reaction in each source database:
- ModelSEED: 2 H2O + Dextrin = 2 alpha-D-Glucose

Names: glucoamylase; R_R01791_c; isomaltase; R_R01791_p; oligo-1,6-glucosidase
EC numbers: 3.2.1.10 (oligo-1,6-glucosidase)
Source identifiers: ModelSEED rxn31315, ModelSEED rxn34303
MetaNetX MNXR179746
